Category: Sorting nexins
Organism: Homo sapiens
Source: HGNC, mainclass

Members (29):
SNX1, SNX10, SNX11, SNX12, SNX13, SNX14, SNX15, SNX16, SNX17, SNX18, SNX19, SNX2, SNX20, SNX21, SNX22, SNX24, SNX25, SNX27, SNX29, SNX3, SNX30, SNX31, SNX32, SNX4, SNX5, SNX6, SNX7, SNX8, SNX9